Prdm13 (MGI:MGI:2448528)
GO-CAM causal activity model. Organism: Mus musculus.

Annotated activities:
- Prdm13 has chromatin binding; input Tlx3; occurs in neural tube [direct assay: PMID 23639443]
- Prdm13 has chromatin binding; input Tlx1; occurs in neural tube [direct assay: PMID 23639443]
- Prdm13 has histone methyltransferase activity [direct assay: PMID 24370451]
- Prdm13 acts causally upstream of or within negative regulation of transcription by RNA polymerase II [genetic interaction: PMID 23639443]
- Prdm13 acts causally upstream of or within negative regulation of transcription by RNA polymerase II (input Tlx1) [direct assay: PMID 23639443]
- Prdm13 acts causally upstream of or within neurogenesis [direct assay: PMID 19050759]
- Prdm13 acts causally upstream of or within negative regulation of transcription by RNA polymerase II (input Tlx3) [direct assay: PMID 23639443]
- Prdm13 has protein binding; input Ascl1; occurs in neural tube [physical interaction: PMID 23639443]
Other statements:
- Prdm13 (located in nucleus) [direct assay: PMID 24370451]